Pathway figure: Spliceosome pathway and the identified proteins in ADEs
Paper: Solanum lyratum-Derived Solalyraine A1 Suppresses Non-Small Cell Lung Cancer Through Regulation of Exosome Secretion and Related Protein Biomarkers. Pu Jiang, et al. Pharmaceuticals (Basel). 2025 Sep;18(9). PMC12472781, F8
Automatic matches of the figure's words to Homo sapiens gene names (unchecked): SNU13, PUF60, CHERP, SLU7, MAGOH, CCDC12, RBM22, AQR

Caption: Spliceosome pathway and the identified proteins in ADEs. Red star indicated the DEPs identified in this study
